MNXR105152: Ureidoglycolate dehydrogenase

Reaction: N-carbamoyl-2-oxoglycine (MNXM1088) + NADH (MNXM10) + H(+) (MNXM1) = (S)-ureidoglycolate (MNXM733673) + NAD(+) (MNXM8)
Mass and charge balanced.
Compounds:
- N-carbamoyl-2-oxoglycine (MNXM1088; chebi:57824), C3H3N2O4, charge -1, SMILES NC(=O)NC(=O)C(=O)[O-]
- NADH (MNXM10; chebi:57945), C21H27N7O14P2, charge -2, SMILES NC(=O)C1=CN([C@@H]2O[C@H](COP(=O)([O-])OP(=O)([O-])OC[C@H]3O[C@@H](N4C=NC5=C4N=CN=C5N)[C@H](O)[C@@H]3O)[C@@H](O)[C@H]2O)C=CC1
- H(+) (MNXM1; mnx:PROTON), H, charge 1, SMILES [H+]
- (S)-ureidoglycolate (MNXM733673; chebi:57296), C3H5N2O4, charge -1, SMILES NC(=O)N[C@@H](O)C(=O)[O-]
- NAD(+) (MNXM8; chebi:57540), C21H26N7O14P2, charge -1, SMILES NC(=O)C1=CC=C[N+]([C@@H]2O[C@H](COP(=O)([O-])OP(=O)([O-])OC[C@H]3O[C@@H](N4C=NC5=C4N=CN=C5N)[C@H](O)[C@@H]3O)[C@@H](O)[C@H]2O)=C1
EC numbers: 1.1.1.154 (ureidoglycolate dehydrogenase [NAD(P)(+)]); 1.1.1.350 (ureidoglycolate dehydrogenase (NAD(+)))

The same reaction in each source database:
- BiGG URDGLYCD (Ureidoglycolate dehydrogenase): H+ + Nicotinamide adenine dinucleotide - reduced + Oxalureate = Nicotinamide adenine dinucleotide + (-)-Ureidoglycolate
- KEGG R02935 ((S)-ureidoglycolate:NAD+ oxidoreductase): (S)-Ureidoglycolate + NAD+ <=> Oxalureate + NADH + H+
- MetaCyc RXN0-7024: (S)-ureidoglycolate + NAD+ => N-carbamoyl-2-oxoglycine + NADH + H+
- Rhea 15329: (S)-ureidoglycolate + NAD(+) = N-carbamoyl-2-oxoglycine + NADH + H(+)
- ModelSEED rxn02102 ((S)-Ureidoglycolate:NAD+ oxidoreductase; (S)-ureidoglycolate:NAD(P)+ oxidoreductase; (S)-ureidoglycolate:NAD+ oxidoreductase; R02935; ureidoglycolate dehydrogenase): NAD + Ureidoglycolate = NADH + H+ + Oxalurate
- VMH URDGLYCD: Nicotinamide adenine dinucleotide + (-)-Ureidoglycolate => h + Nicotinamide adenine dinucleotide - reduced + Oxalureate
